Pathway figure: Amyloid precursor protein (APP) synthesis and trafficking
Paper: How Microglia Manages Non-cell Autonomous Vicious Cycling of Aβ Toxicity in the Pathogenesis of AD. YunHee Seol, et al. Front Mol Neurosci. 2020;13:593724. PMC7718019, F1

Caption: Amyloid precursor protein (APP) synthesis and trafficking. (A) APP synthesis. APP synthesis commences with transcription on chromosome 21. Then, it is translated by endoplasmic reticulum (ER) bound ribosomes, translocated into the ER, and trafficked to the Golgi to assume native structure and folding (Sun et al., ; Sole-Domenech et al., ). Eventually, the APP is inserted into the plasma membrane and reinternalized to produce Aβ. Otherwise, APP can be redirected to non-amyloidogenic pathways by the retromer complex and transported back to the Golgi or plasma membrane via the recycling pathway. Nascent Aβ peptides are either extracellularly released or degraded by the lysosome (Hernández-Zimbrón and Rivas-Arancibia, ). (B) ER stress. Aβ toxicity responds with consequential disruption of Ca2+ permeability via mitochondria-associated membrane (MAM), mitochondrial Ca2+ uptake, and eventual apoptosis.
